CRL3 E3 ubiquitin ligase complex, KLHL28 variant
Organism: Homo sapiens
Complex Portal accession: CPX-8135
Also called: BCR E3 ubiquitin ligase complex, KLHL28 variant; CRL3-KLHL28 complex
Assembly: Heterohexamer

E3 ubiquitin ligase which catalyzes the transfer of ubiquitin from an E2 enzyme to a substrate bound to a substrate receptor by promoting the formation of an isopeptide bond between the Ub carboxy-terminus and specific lysine side chains on the substrate.

Properties: The cullin protein (CUL3) acts as an assembly fact,or that provides a scaffold for assembly of a RING box-domain protein (RBX1) and a BTB (Bric-a-brac, Tramtrack, and Broad) domain-containing proteins as substrate receptor. The BTB adaptor domain dimerizes and recruits two CUL3 subunits into the CRL3 complex via an 8 amino acid N-terminal extension sequence of CUL3 which enables binding to the 3-box, a two-helix extension of the BTB domain, in a hydrophobic groove centrally located between the BTB and BACK domains of the adaptor. The BTB-containing proteins typically host a second protein-protein interaction domain, so that a single subunit functions as both adaptor and substrate-recognition module.

Gene Ontology: Cul3-RING ubiquitin ligase complex (GO:0031463); ubiquitin protein ligase activity (GO:0061630); proteasome-mediated ubiquitin-dependent protein catabolic process (GO:0043161); ubiquitin binding (GO:0043130)

Components:
1. RBX1 (E3 ubiquitin-protein ligase RBX1, UniProt P62877), 2 copies
2. CUL3 (Cullin-3, UniProt Q13618), 2 copies
3. KLHL28 (Kelch-like protein 28, UniProt Q9NXS3), 2 copies

EC: 2.3.2.32
Reactome: R-HSA-976101
Evidence: biological system reconstruction evidence based on inference from background scientific knowledge used in manual assertion (ECO:0005547)
References: PMID 35580799, PMID 24959344, PMID 29249570